Organism: Homo sapiens

Regulation collected from pathway and interaction resources:
1. HNF4A (Hepatocyte nuclear factor 4-alpha) induces transcription of [this gene product] [TransmiR; PMID 23775631]

Target: hsa-miR-369-3p
Identifier: MIMAT0000721